Curated chemical-gene interactions, Comparative Toxicogenomics Database
Organism: organism not stated

Interactions in context:
- the compound binds to and results in increased activity of DRD2 protein (PMID 20721904)
- the compound binds to and results in increased activity of HTR1A protein (PMID 21591752)

Compound: pardoprunox (MeSH C480679)
